E4orf1: A protein for enhancing glucose uptake despite impaired proximal insulin signaling
E4orf1: A protein for enhancing glucose uptake despite impaired proximal insulin signaling. Anuradha A. Shastri, et al. PLoS One. 2018;13(12):e0208427. PMC6283569, Fig 6

This schematic shows E4orf1 specifically activates the distal insulin signaling by increasing AKT phosphorylation, AS160 phosphorylation and Glut4 translocation for glucose uptake under conditions when proximal insulin signaling pathway is inhibited with insulin receptor (S961) and IGF-1 (PPP) agonist. However E4orf1 is unable to overcome a block to the distal insulin signaling by WM, highlighting it specific role in activating this pathway.

Candidate Homo sapiens genes, from OCR of the figure and alias matching: IGF1, IRS1, IRS2
